Ortholog: phosphopantetheine adenylyltransferase / dephospho-CoA kinase
KEGG ortholog K02318
Symbol: COASY
EC: 2.7.7.3, 2.7.1.24

## Reactions catalysed
* ATP + Dephospho-CoA <=> ADP + CoA (R00130)
* ATP + Pantetheine 4'-phosphate <=> Diphosphate + Dephospho-CoA (R03035)

## Pathways
* Pantothenate and CoA biosynthesis (map00770)
* Metabolic pathways (map01100)
* Biosynthesis of cofactors (map01240)

## Modules
* Coenzyme A biosynthesis, pantothenate => CoA (M00120)

## Diseases
* Neurodegeneration with brain iron accumulation (H00833)
* Pontocerebellar hypoplasia (H00897)

## Functional classification
* KEGG Orthology (KO) > Brite Hierarchies > Protein families: genetic information processing > Mitochondrial biogenesis
* Enzymes > 2. Transferases > 2.7  Transferring phosphorus-containing groups > 2.7.1  Phosphotransferases with an alcohol group as acceptor > 2.7.1.24  dephospho-CoA kinase
* Enzymes > 2. Transferases > 2.7  Transferring phosphorus-containing groups > 2.7.7  Nucleotidyltransferases > 2.7.7.3  pantetheine-phosphate adenylyltransferase
* Mitochondrial biogenesis > Mitochondrial quality control factors > Mitophagy factors > Other mitophagy factors

## Genes in model organisms
* Homo sapiens (human): COASY
* Mus musculus (house mouse): Coasy
* Drosophila melanogaster (fruit fly): Ppat-Dpck
* Caenorhabditis elegans (nematode): Y65B4A.8
* Rattus norvegicus (rat): Coasy
* Danio rerio (zebrafish): coasy

## Cross-references
* GO: 0004595 0004140

## References
* Daugherty M et al. Complete reconstitution of the human coenzyme A biosynthetic pathway via comparative genomics. J Biol Chem 277:21431-9 (2002) doi:10.1074/jbc.M201708200
